MNXR152383: UDPglucose:(S)-4-hydroxymandelonitrile beta-D-glucosyltransferase

Reaction: UDP + H(+) + dhurrin = UDP-alpha-D-glucose + (S)-4-hydroxymandelonitrile
Mass and charge balanced.
Compounds:
- UDP (MNXM1102128; chebi:58223), C9H11N2O12P2, charge -3, SMILES O=C1C=CN([C@@H]2O[C@H](COP(=O)([O-])OP(=O)([O-])[O-])[C@@H](O)[C@H]2O)C(=O)N1
- H(+) (MNXM1; mnx:PROTON), H, charge 1, SMILES [H+]
- dhurrin (MNXM3012; chebi:27826), C14H17NO7, charge 0, SMILES N#C[C@@H](O[C@@H]1O[C@H](CO)[C@@H](O)[C@H](O)[C@H]1O)C1=CC=C(O)C=C1
- UDP-alpha-D-glucose (MNXM1364019; chebi:58885), C15H22N2O17P2, charge -2, SMILES O=C1C=CN([C@@H]2O[C@H](COP(=O)([O-])OP(=O)([O-])O[C@H]3O[C@H](CO)[C@@H](O)[C@H](O)[C@H]3O)[C@@H](O)[C@H]2O)C(=O)N1
- (S)-4-hydroxymandelonitrile (MNXM768; chebi:16660), C8H7NO2, charge 0, SMILES N#C[C@@H](O)C1=CC=C(O)C=C1
EC numbers: 2.4.1.85 (cyanohydrin beta-glucosyltransferase)

The same reaction in each source database:
- KEGG R04296 (UDPglucose:(S)-4-hydroxymandelonitrile beta-D-glucosyltransferase): UDP-glucose + (S)-4-Hydroxymandelonitrile <=> UDP + Dhurrin
- MetaCyc RXN-743: UDP-alpha-D-glucose + (S)-4-hydroxymandelonitrile => H+ + UDP + dhurrin
- Rhea 12853: (S)-4-hydroxymandelonitrile + UDP-alpha-D-glucose = dhurrin + UDP + H(+)
- ModelSEED rxn02991 (UDPglucose:(S)-4-hydroxymandelonitrile beta-D-glucosyltransferase; R04296; UDP-D-glucose:(S)-4-hydroxymandelonitrile beta-D-glucosyltransferase; UDP-glucose-p-hydroxymandelonitrile glucosyltransferase; UDP-glucose:(S)-4-hydroxymandelonitrile beta-D-glucosyltransferase; UDP-glucose:p-hydroxymandelonitrile-O-glucosyltransferase; UGT85B1; cyanohydrin beta-glucosyltransferase; uridine diphosphoglucose-cyanohydrin glucosyltransferase; uridine diphosphoglucose-p-hydroxymandelonitrile glucosyltransferase; uridine diphosphoglucose:aldehyde cyanohydrin beta-glucosyltransferase): UDP-glucose + (S)-4-Hydroxymandelonitrile = UDP + Dhurrin
- ModelSEED rxn24291 (uridine diphosphoglucose:aldehyde cyanohydrin beta-glucosyltransferase; RXN-743.c; UDP-D-glucose:(S)-4-hydroxymandelonitrile beta-D-glucosyltransferase; UDP-glucose-p-hydroxymandelonitrile glucosyltransferase; UDP-glucose:(S)-4-hydroxymandelonitrile beta-D-glucosyltransferase; UDP-glucose:p-hydroxymandelonitrile-O-glucosyltransferase; UGT85B1; cyanohydrin beta-glucosyltransferase; uridine diphosphoglucose-cyanohydrin glucosyltransferase; uridine diphosphoglucose-p-hydroxymandelonitrile glucosyltransferase): (S)-4-Hydroxymandelonitrile + UDP-GLUCOSE = UDP + Dhurrin
- ModelSEED rxn37789 (uridine diphosphoglucose:aldehyde cyanohydrin beta-glucosyltransferase; RXN-743.n; UDP-D-glucose:(S)-4-hydroxymandelonitrile beta-D-glucosyltransferase; UDP-glucose-p-hydroxymandelonitrile glucosyltransferase; UDP-glucose:(S)-4-hydroxymandelonitrile beta-D-glucosyltransferase; UDP-glucose:p-hydroxymandelonitrile-O-glucosyltransferase; UGT85B1; cyanohydrin beta-glucosyltransferase; uridine diphosphoglucose-cyanohydrin glucosyltransferase; uridine diphosphoglucose-p-hydroxymandelonitrile glucosyltransferase): (S)-4-Hydroxymandelonitrile + UDP-GLUCOSE = UDP + Dhurrin
